# hsa-miR-500b-5p

Organism: Mus musculus
Source: miRTarBase
Content: experimentally tested microRNA to target interactions; genes are those of the organism named

Weak evidence from HITS-CLIP聽, PMID 24038734 (1):
Tecpr2
